Caption: Signaling pathway for the regulation of actin polymerization in smooth muscle. ECM, extracellular matrix.
Paper: Actin cytoskeletal dynamics in smooth muscle: a new paradigm for the regulation of smooth muscle contraction. Susan J. Gunst, et al. Am J Physiol Cell Physiol. 2008 Sep;295(3):C576-C587. PMC2544441, F3
Pathway figure: Signaling pathway for the regulation of actin polymerization in smooth muscle
